Pathway: oxidative phosphorylation
Organism: Artemia franciscana (Brine shrimp) (Artemia sanfranciscana)

Class: Energy metabolism

Member: Cytochrome c oxidase subunit 1, gene COI, UniProt Q37705, EC 7.1.1.9
  4 Fe(II)-[cytochrome c] + O2 + 8 H(+)(in) => 4 Fe(III)-[cytochrome c] + 2 H2O + 4 H(+)(out) [RHEA:11436]
  Cofactors: heme, Cu cation
  Location: Mitochondrion inner membrane; Multi-pass membrane protein
  Evidence for the pathway: by similarity
